gamma-glutamyl-gamma-aminobutyrate hydrolase
Rhea reaction RHEA:19737

Enzyme classification: EC 3.5.1.94, gamma-glutamyl-gamma-aminobutyrate hydrolase
Equation: 4-(gamma-L-glutamylamino)butanoate + H2O = 4-aminobutanoate + L-glutamate
Left side:
- 4-(gamma-L-glutamylamino)butanoate [4-(L-γ-glutamylamino)butanoate]: CHEBI:58800; formula C9H15N2O5, charge -1; SMILES [NH3+][C@@H](CCC(=O)NCCCC(=O)[O-])C(=O)[O-]
- H2O [water]: CHEBI:15377; formula H2O, charge 0; SMILES O
Right side:
- 4-aminobutanoate [γ-aminobutyric acid zwitterion]: CHEBI:59888; formula C4H9NO2, charge 0; SMILES [NH3+]CCCC(=O)[O-]
- L-glutamate [L-glutamate(1−)]: CHEBI:29985; formula C5H8NO4, charge -1; SMILES [NH3+][C@@H](CCC(=O)[O-])C(=O)[O-]
Reaction SMILES (left to right): [NH3+][C@@H](CCC(=O)NCCCC(=O)[O-])C(=O)[O-].[H]O[H]>>[NH3+]CCCC(=O)[O-].[NH3+][C@@H](CCC(=O)[O-])C(=O)[O-]
Status: approved, chemically balanced.
Gene Ontology function: GO:0033969 gamma-glutamyl-gamma-aminobutyrate hydrolase activity
Cross-references: EcoCyc RXN0-3942; MetaCyc RXN0-3942; KEGG R07419

Enzymes curated in Swiss-Prot (4 proteins, 4 organisms):
- Escherichia coli (strain K12): puuD, Gamma-glutamyl-gamma-aminobutyrate hydrolase PuuD (P76038; experimental; PMID:15590624)
- Escherichia coli O157:H7: puuD, Gamma-glutamyl-gamma-aminobutyrate hydrolase (Q8X7G2)
- Shigella flexneri: puuD, Gamma-glutamyl-gamma-aminobutyrate hydrolase (Q83LB6)
- Shigella sonnei (strain Ss046): puuD, Gamma-glutamyl-gamma-aminobutyrate hydrolase (Q3Z146)

Literature: PMID:15590624
